Tetrahydrofolate interconversion in Bartonella tribocorum (strain DSM 28219 / CCUG 45778 / CIP 105476 / IBS 506)

Class: One-carbon metabolism

Member: Formate--tetrahydrofolate ligase, gene fhs (BT_0147), UniProt A9IM41, EC 6.3.4.3
  (6S)-5,6,7,8-tetrahydrofolate + formate + ATP = (6R)-10-formyltetrahydrofolate + ADP + phosphate [RHEA:20221]
  Evidence for the pathway: by sequence model
Member: Bifunctional protein FolD, gene folD (BT_0602), UniProt A9IQD2, EC 1.5.1.5, 3.5.4.9
  (6R)-5,10-methylene-5,6,7,8-tetrahydrofolate + NADP(+) = (6R)-5,10-methenyltetrahydrofolate + NADPH [RHEA:22812]
  (6R)-5,10-methenyltetrahydrofolate + H2O = (6R)-10-formyltetrahydrofolate + H(+) [RHEA:23700]
  Function: Catalyzes the oxidation of 5,10-methylenetetrahydrofolate to 5,10-methenyltetrahydrofolate and then the hydrolysis of 5,10-methenyltetrahydrofolate to 10-formyltetrahydrofolate.
  Evidence for the pathway: by sequence model
Member: Serine hydroxymethyltransferase, gene glyA (BT_1318), UniProt A9IVC5, EC 2.1.2.1
  (6R)-5,10-methylene-5,6,7,8-tetrahydrofolate + glycine + H2O = (6S)-5,6,7,8-tetrahydrofolate + L-serine [RHEA:15481]
  Cofactors: pyridoxal 5'-phosphate
  Location: Cytoplasm
  Evidence for the pathway: by sequence model
